Organism: Rickettsia prowazekii (strain Madrid E)

Sub-pathway: lipid IV(A) from (3R)-3-hydroxytetradecanoyl-[acyl-carrier-protein] and UDP-N-acetyl-alpha-D-glucosamine
Step 1 of 6: Acyl-[acyl-carrier-protein]--UDP-N-acetylglucosamine O-acyltransferase, gene lpxA (RP007), UniProt Q9ZED5, EC 2.3.1.129
  a (3R)-hydroxyacyl-[ACP] + UDP-N-acetyl-alpha-D-glucosamine = a UDP-3-O-[(3R)-3-hydroxyacyl]-N-acetyl-alpha-D-glucosamine + holo-[ACP] [RHEA:67812]
  Location: Cytoplasm
  Evidence for the pathway: by sequence model
Step 2 of 6: UDP-3-O-acyl-N-acetylglucosamine deacetylase, gene lpxC (RP254), UniProt Q9ZDS1, EC 3.5.1.108
  a UDP-3-O-[(3R)-3-hydroxyacyl]-N-acetyl-alpha-D-glucosamine + H2O = a UDP-3-O-[(3R)-3-hydroxyacyl]-alpha-D-glucosamine + acetate [RHEA:67816]
  Cofactors: Zn(2+)
  Evidence for the pathway: by sequence model
Step 6 of 6: Tetraacyldisaccharide 4'-kinase, gene lpxK (RP719), UniProt Q9ZCL0, EC 2.7.1.130
  a lipid A disaccharide + ATP = a lipid IVA + ADP + H(+) [RHEA:67840]
  Function: Transfers the gamma-phosphate of ATP to the 4'-position of a tetraacyldisaccharide 1-phosphate intermediate (termed DS-1-P) to form tetraacyldisaccharide 1,4'-bis-phosphate (lipid IVA).
  Evidence for the pathway: by sequence model

Pathway: lipid IV(A) biosynthesis (glycolipid biosynthesis) in Rickettsia prowazekii (strain Madrid E).
